Lipid metabolism pathway diagram of subcutaneous adipose tissue in LRFI and HRFI bulls
Differential lipid metabolism in beef cattle: A comparative study of high and low residual feed intake bulls. Xin Yi, et al. Anim Nutr. 2025 Sep;22(NA). PMC12391812, F4

Lipid metabolism pathway diagram of subcutaneous adipose tissue in LRFI and HRFI bulls. LRFI = low residual feed intake; HRFI = high residual feed intake. AMPK = adenosine monophosphate-activated protein kinase; LEPR = leptin receptor; CaMKKβ = calmodulin-dependent protein kinase kinase β; HSL = hormone-sensitive lipase; SREBP1 = sterol regulatory element-binding protein 1; SRE = sterol regulatory element; ACACA = acetyl-CoA carboxylase; FASN = fatty acid synthase; ACC = acetyl-CoA carboxylase; FAS = fatty acid synthase; cAMP = ; ADCYAP1 = adenylate cyclase activating polypeptide 1; ADCYAP1R1 = adenylate cyclase activating polypeptide 1 receptor 1; AC = Adenylate cyclase; Gαs = guanine nucleotide-binding protein G(s) subunit α; ADCY10 = adenylate cyclase 10; PKA = protein kinases

Text mining of the figure suggests these Homo sapiens genes: ADCYAP1, LEPR, FAS
